Pathway: L-histidine degradation into L-glutamate
Organism: Bacillus thuringiensis (strain Al Hakam)

Class: Amino-acid degradation

Sub-pathway: N-formimidoyl-L-glutamate from L-histidine
Step 1 of 3: Histidine ammonia-lyase, gene hutH (BALH_3287), UniProt A0RH39, EC 4.3.1.3
  L-histidine = trans-urocanate + NH4(+) [RHEA:21232]
  Location: Cytoplasm
  Evidence for the pathway: by sequence model
Step 2 of 3: Urocanate hydratase, gene hutU (BALH_3286), UniProt A0RH38, EC 4.2.1.49
  4-imidazolone-5-propanoate = trans-urocanate + H2O [RHEA:13101]
  Cofactors: NAD(+)
  Location: Cytoplasm
  Function: Catalyzes the conversion of urocanate to 4-imidazolone-5-propionate.
  Evidence for the pathway: by sequence model
Step 3 of 3: Imidazolonepropionase, gene hutI (BALH_3285), UniProt A0RH37, EC 3.5.2.7
  4-imidazolone-5-propanoate + H2O = N-formimidoyl-L-glutamate [RHEA:23660]
  Cofactors: Zn(2+), Fe(3+)
  Location: Cytoplasm
  Evidence for the pathway: by sequence model
